Pathway: L-cysteine biosynthesis
Organism: Brassica juncea (Indian mustard) (Sinapis juncea)

Class: Amino-acid biosynthesis

Sub-pathway: L-cysteine from L-serine
Step 2 of 2: Cysteine synthase, UniProt O23733, EC 2.5.1.47
  O-acetyl-L-serine + hydrogen sulfide = L-cysteine + acetate [RHEA:14829]
  Cofactors: pyridoxal 5'-phosphate
  Location: Cytoplasm
Step 2 of 2: Cysteine synthase, UniProt O23735, EC 2.5.1.47
  O-acetyl-L-serine + hydrogen sulfide = L-cysteine + acetate [RHEA:14829]
  Cofactors: pyridoxal 5'-phosphate
  Location: Cytoplasm
